Pathway figure: Main signaling pathways involved in TPL in cancer
Paper: Antitumor mechanisms and future clinical applications of the natural product triptolide. Shiwei Bao, et al. Cancer Cell Int. 2024;24(NA). PMC11055311, F1
Candidate Homo sapiens genes, from OCR of the figure and alias matching: STAT3, MMP9, LRP6, CDH1, SFRP5, WIF1, SOX17, FZD1, CDK2, RELA, PUM1

Caption: Main signaling pathways involved in TPL in cancer. (A)TPL dampens the activation of the STAT3 signaling pathway by preventing STAT3 from binding to DNA. Simultaneously, it disrupts the binding interaction between Beclin1 and Mcl-1, resulting in decreased expression of genes controlled by STAT3, which are associated with anti-apoptotic, proliferative, and angiogenic functions. (B)TPL effectively inhibits NF-κB activity and reduces the protein expression of its subunits, c-Rel and Rel-A. Simultaneously, TPL binds to and activates p38α and ERK1/2, stabilizes p53, and inhibits IκBα phosphorylation. (C)TPL hinders the Wnt/β-catenin signaling pathway through the suppression of LRP6 phosphorylation, subsequently inhibiting DSH activation. This action leads to heightened expression of CDH1, WIF1, and other related factors. Additionally, TPL induces demethylation to provide further inhibition of the Wnt signaling pathway. (D)TPL enhances TRAIL-related signaling activation by increasing DR5 expression and reducing PUM1 expression, rendering cells more sensitive to apoptosis. It leads to an increase in p27 and CDK2 complexes, inducing autophagy. When combined with TRAIL, TPL causes lysosome-dependent cell death
